(25S)-3-Oxocholest-4-en-26-oyl-CoA + Acceptor <=> 3-Oxocholest-4,24-dien-26-oyl-CoA + Reduced acceptor
KEGG reaction R13463

Equation
(25S)-3-Oxocholest-4-en-26-oyl-CoA + Acceptor <=> 3-Oxocholest-4,24-dien-26-oyl-CoA + Reduced acceptor

Compounds
Acceptor (C00028)
Reduced acceptor (C00030)
(25S)-3-Oxocholest-4-en-26-oyl-CoA (C20840, C48H76N7O18P3S)
3-Oxocholest-4,24-dien-26-oyl-CoA (C23010, C48H74N7O18P3S)

Substrate-product pairs
(25S)-3-Oxocholest-4-en-26-oyl-CoA / 3-Oxocholest-4,24-dien-26-oyl-CoA (RC01942)

Pathways
Steroid degradation (map00984)
Microbial metabolism in diverse environments (map01120)

Enzymes
(EC 1.3.99.-)

Orthologs
3-oxocholest-4-en-26-oyl-CoA dehydrogenase alpha subunit (fadE26, K22818)
3-oxocholest-4-en-26-oyl-CoA dehydrogenase beta subunit (fadE27, K22819)

Comment
3-oxocholest-4-en-26-oyl-CoA dehydrogenase

References
Yang M et al. Unraveling Cholesterol Catabolism in Mycobacterium tuberculosis: ChsE4-ChsE5 alpha2beta2 Acyl-CoA Dehydrogenase Initiates beta-Oxidation of 3-Oxo-cholest-4-en-26-oyl CoA. ACS Infect Dis 1:110-125 (2015) PMID:26161441
